Metabolic syndrome 1601278042 (PW124186)

Organism: Homo sapiens
Category: Drug Action

Compounds and other labels in the diagram
 fused chorismate mutase T/prephenate dehydrogenase; Indole